One subsystem of Swainston2016 - Reconstruction of human metabolic network (Recon 2.2) (BioModels MODEL1603150001), a genome-scale metabolic model of Homo sapiens: 3 reactions and 5 genes.

reaction | equation | compartment | EC | gene rule | PMID
Heme oxygenase 1 | 3 dioxygen + 5 H+ + 3 NADPH(4-) + ferroheme b -> 3 H2O + 3 NADP(3-) + biliverdin(2-) + carbon monoxide + iron(2+) | cytoplasm | 1.14.99.3 | HMOX1 [HGNC:5013] or HMOX2 [HGNC:5014] | 16356137
Nad(p)h biliverdin reductase | H+ + NADPH(4-) + biliverdin(2-) -> NADP(3-) + bilirubin(2-) | cytoplasm | 1.3.1.24 | BLVRA [HGNC:1062] or BLVRB [HGNC:1063] | 12456881, 7656592, 8117274
bilirubin di-glucuronide production | mono(glucosyluronic acid)bilirubin(2-) + UDP-alpha-D-glucuronate(3-) -> bis(beta-glucosyluronate)bilirubin + UDP(3-) + 2 H+ | endoplasmic reticulum | - | UGT1A8 [HGNC:12540] | 6806320

Subsystem: Heme degradation